Probable two-component-system connector protein AriR (ariR, b1166, UniProt P75993)

Organism: Escherichia coli K-12 MG1655
General function: response to hydrogen peroxide
Specific function: Probably a connector protein for RcsB/C regulation of biofilm and acid-resistance, providing additional signal input into the two-component signaling pathway. May serve to stimulate biofilm maturation, via the Rcs phosphorelay. Regulates expression of genes involved in acid-resistance and biofilm formation, including the RcsB/C two-component system. May be a non-specific DNA-binding protein that binds genes and/or intergenic regions via a geometric recognition. Also confers resistance to H(2)O(2). Overexpression at 28 and 16 degrees Celsius increases the production of colanic acid, an exopolysaccharide and matrix component, and reduces adhesive curli fimbriae expression. Both of these effects require RcsB; AriR probably acts upstream of the RcsB/C system to stimulate the activity and not transcription of RcsB/C. 5-fluorouracil reduction in biofilm formation requires this protein.

Gene Ontology:
Function: cellular response to acid chemical; DNA binding; response to hydrogen peroxide